A lipid-related gene of Macaca mulatta (LIPID MAPS Proteome Database).

Summary: mouse homolog is a G-protein coupled receptor for sphingosine 1-phosphate [RGD, Feb 2006]
KEGG pathways: Neuroactive ligand-receptor interaction
Reactome pathways: Class A/1 (Rhodopsin-like receptors); G alpha (i) signalling events; GPCR downstream signaling; GPCR ligand binding; Lysosphingolipid and LPA receptors; Signal Transduction; Signaling by GPCR
GO function: sphingosine-1-phosphate receptor activity (IEA)
GO process: adenylate cyclase-inhibiting G-protein coupled receptor signaling pathway (IEA); cytokine production (IEA); inflammatory response (IEA); negative regulation of establishment of endothelial barrier (IEA); regulation of interleukin-1 beta production (IEA)
GO component: integral component of membrane (IEA); plasma membrane (IEA)
Domains: EDG-3 sphingosine 1-phosphate receptor; G protein-coupled receptor, rhodopsin-like; GPCR, rhodopsin-like, 7TM; Sphingosine 1-phosphate receptor

Name of this entry: S1pr3, sphingosine-1-phosphate receptor 3 (Macaca mulatta).